Possible Homo sapiens genes, matched automatically to the figure's text: FAS, BAX, BID, TRADD, FADD

Caption: Integrated apoptotic pathways modulated by natural products in gastric cancer. The diagram illustrates the extrinsic apoptotic pathway (TRAIL–TRAIL-R1/R2, Fas–FasL, and TNF-α–TNFR signaling leading to DISC formation and caspase-8 activation) and the intrinsic mitochondrial pathway involving Bax/Bak activation, mitochondrial outer membrane permeabilization, cytochrome c release, apoptosome assembly, and caspase-9 activation. Effector caspases (caspase-3, -6, and -7) execute the apoptotic program. Natural products—including curcumin, resveratrol, quercetin, berberine, and epigallocatechin gallate (EGCG)—modulate key regulatory nodes of these pathways by altering the Bax/Bcl-2 ratio, inhibiting NF-κB signaling, inducing reactive oxygen species (ROS), activating p53-dependent apoptotic programs, and promoting mitochondrial destabilization [88,89,90]. Color coding: blue elements represent the extrinsic pathway, red elements indicate the intrinsic mitochondrial pathway, purple denotes p53-dependent signaling, green boxes represent natural products and their biological effects, and yellow denotes the mitochondrion. Solid arrows indicate activation, whereas T-bar connectors denote inhibitory interactions. Color variations at ligand–receptor binding sites (TRAIL–TRAIL-R1/R2, Fas–FasL, and TNF-α–TNFR) are used for illustrative purposes only and do not indicate distinct biological or signaling differences. Variations in color intensity are applied exclusively for visual clarity and do not imply different biological meanings. Created in BioRender. Reytor, C. (2026) https://BioRender.com/5qt1g8o
Paper: Natural Products Targeting Key Molecular Hallmarks in Gastric Cancer: Focus on Apoptosis, Inflammation, and Chemoresistance. Daniel Simancas-Racines, et al. Int J Mol Sci. 2026 Feb;27(3). PMC12897697, F1
Pathway figure: Integrated apoptotic pathways modulated by natural products in gastric cancer
